Text mining of the figure suggests these Homo sapiens genes: EGFR, NFKB1, NFKB2, REL, RELA, RELB

Caption: A model of miR-27a-EGFR- NF-κB regulatory axis in cSCC development. In cSCC tumors, loss of miR-27a up-regulates EGFR and the downstream NF-κB pathway, which contributes to the enhancement of proliferation and metastasis, thus promotes cSCC progression.
Paper: miR-27a Downregulation Promotes Cutaneous Squamous Cell Carcinoma Progression via Targeting EGFR. Yinghui Wang, et al. Front Oncol. 2019;9:1565. PMC6985147, F6
Pathway figure: MiR-27a-EGFR- NFKB regulatory axis in cSCC development
